Organism: Homo sapiens

Regulation collected from pathway and interaction resources:
1. E2F4 (Transcription factor E2F4) regulates transcription of [this gene product] [HTRIdb; PMID 17531812]

Intercellular roles and location: intracellular

Target: LINC00482
Identifier: Q8N8I6
Protein name: Putative uncharacterized protein encoded by LINC00482